Pathway: guanine degradation
Organism: Escherichia coli (strain K12)

Class: Purine metabolism

Sub-pathway: xanthine from guanine
Step 1 of 1: Guanine deaminase, gene guaD (b2883), UniProt P76641, EC 3.5.4.3
  guanine + H2O + H(+) => xanthine + NH4(+) [RHEA:14665] PMID:10913105
  Cofactors: Zn(2+)
  Function: Catalyzes the hydrolytic deamination of guanine, producing xanthine and ammonia.
  Evidence for the pathway: curator inference (PMID:10913105)
